One subsystem of OptFlux repository model Arabidopsis_core_model, a genome-scale metabolic model of Arabidopsis thaliana: 1 reaction and 3 genes.

- Glucose 6-phosphate ⇌ Glucose 1-phosphate in the cytosol. Phosphoglucomutase (EC 5.4.2.2), encoded by PGM3 [AT1G23190] or PGM2 [AT1G70730] or PGM [AT5G51820].

Genes: PGM3, PGM2, PGM

Subsystem: sucrose synthesis, sucrose degradation